Organism: Pseudomonas syringae pv. tomato (strain ATCC BAA-871 / DC3000)

Sub-pathway: malonyl-CoA from acetyl-CoA
Step 1 of 1: Acetyl-coenzyme A carboxylase carboxyl transferase subunit alpha, gene accA (PSPTO_1550), UniProt Q886M7, EC 2.1.3.15
  N(6)-carboxybiotinyl-L-lysyl-[protein] + acetyl-CoA = N(6)-biotinyl-L-lysyl-[protein] + malonyl-CoA [RHEA:54728]
  Location: Cytoplasm
  Evidence for the pathway: by sequence model
Step 1 of 1: Acetyl-coenzyme A carboxylase carboxyl transferase subunit beta, gene accD (PSPTO_3815), UniProt Q87YI2, EC 2.1.3.15
  N(6)-carboxybiotinyl-L-lysyl-[protein] + acetyl-CoA = N(6)-biotinyl-L-lysyl-[protein] + malonyl-CoA [RHEA:54728]
  Cofactors: Zn(2+)
  Location: Cytoplasm
  Evidence for the pathway: by sequence model

Pathway: malonyl-CoA biosynthesis (lipid metabolism) in Pseudomonas syringae pv. tomato (strain ATCC BAA-871 / DC3000).
